Left side:
- L-tryptophanal [L-tryptophanal(1+)]: CHEBI:233078; formula C11H13N2O, charge 1; SMILES [NH3+][C@H](C=O)Cc1c[nH]c2ccccc12
- L-valinal [2-ammonio-3-methylbutanal]: CHEBI:233077; formula C5H12NO, charge 1; SMILES CC(C)[C@H]([NH3+])C=O
Right side:
- didehydrocampesine A [didehydrocampesine A(1+)]: CHEBI:233013; formula C16H20N3, charge 1; SMILES CC(C)[C@H]1C=N[C@@H](Cc2c[nH]c3ccccc23)C=[NH+]1
- H(+) [hydron]: CHEBI:15378; formula H, charge 1; SMILES [H+]
- 2 x H2O [water]: CHEBI:15377; formula H2O, charge 0; SMILES O
Reaction SMILES (left to right): [H]C(=O)[C@@H]([NH3+])CC1=CNC2=C1C=CC=C2.[H]C(=O)[C@@H]([NH3+])C(C)C>>CC(C)[C@H]1C=N[C@@H](CC2=CNC3=CC=CC=C23)C=[NH+]1.[H]O[H].[H]O[H].[H+]
Status: approved, chemically balanced.

Literature: PMID:38527935

These participants make up RHEA:83459: L-tryptophanal + L-valinal = didehydrocampesine A + 2 H2O + H(+)
Comment: This reaction can occur spontaneously.
